pregnenolone sulfate
Danio rerio, Comparative Toxicogenomics Database, MeSH C018370

Effects on cell and tissue processes:
- pregnenolone sulfate results in increased chemosensory behavior (PMID 29499247)
- pregnenolone sulfate results in increased positive regulation of locomotion involved in locomotory behavior (PMID 29499247)
- [bisphenol F results in increased steroid metabolic process] which results in decreased abundance of pregnenolone sulfate, in Brain (PMID 36030852)
